Pathway figure: Non-pharmacological interventions for vascular health and the role of the endothelium
Paper: Non-pharmacological interventions for vascular health and the role of the endothelium. Samuel R. C. Weaver, et al. Eur J Appl Physiol. 2022;122(12):2493-2514. PMC9613570, F5

Caption: Shared signalling pathways between circulating factors and the proteins they upregulate. Vascular endothelial growth factor (VEGF) and insulin-growth factor (IGF-1) both bind to unique membrane receptors (VEGFR1, VGEFR2/3, and IGF-1R) while sharing common signalling pathways within the endothelium, via the phosphatidylinositol-4,5-bisphosphate 3-kinase (PI3K) and activation of Akt, as well as through the mitogen-activated protein kinase pathway MEK1/2–ERK1/2. These signalling pathways can induce significant upregulation of key proteins including VEGF, heat shock proteins (HSP’s), interleukins, and hypoxia-inducible factor 1 alpha. HSP’s and HIF-1α are also seen to be elevated in response to environmental changes such hypoxia and hyperthermia, and both proteins have to capacity to increase responses to circulating factors via interaction with receptor presentation, signal pathways, or both. Created in BioRender
